all-trans-Phytofluene
KEGG compound C05414

Properties:
- Formula: C40H62
- Exact mass: 542.4852
- Mol weight: 542.92

Reactions:
- all-trans-Phytoene + Acceptor <=> all-trans-Phytofluene + Reduced acceptor (R04786, EC 1.3.5.5)
- all-trans-Phytofluene + Acceptor <=> all-trans-zeta-Carotene + Reduced acceptor (R04787, EC 1.3.5.5, 1.3.99.28)
- 15-cis-Phytoene + Acceptor <=> all-trans-Phytofluene + Reduced acceptor (R09692, EC 1.3.99.28, 1.3.99.29)

Pathways:
- Carotenoid biosynthesis (map00906)
- Metabolic pathways (map01100)
- Biosynthesis of secondary metabolites (map01110)

Classification:
- Lipids > PR  Prenol lipids > PR01 Isoprenoids > PR0107 C40 isoprenoids (tetraterpenes)
- Phytochemical compounds > Terpenoids > Carotenoids and apocarotenoids > Carotenoids

Cross-references:
- CAS: 27664-65-9
- PubChem: 7780
- ChEBI: 28129
- LIPIDMAPS: LMPR01070084 LMPR01070299
- KNApSAcK: C00000913
- NIKKAJI: J6.385A
